Chlorthal-dimethyl: biotransformation pathway (enviPath, EAWAG-SOIL)

The route of degradation of chlorthal-dimethyl was investigated using compound uniformly radiolabelled in the phenyl ring. In three aerobic soils (sandy loam to silty clay loam, pH 5.8-8.0, 0.8- 0.9% organic carbon), degradation was shown to proceed via MPA to TPA. Formation of bound residues was very small. Carbon dioxide was not trapped but material balances showed that there were no significant losses of radioactivity to the air. Studies in sterile soils demonstrated that degradation of chlorthal-dimethyl was biologically rather than chemically mediated. TPA is a major metabolite following aerobic degradation of chlorthal-dimethyl in soil with levels reaching a maximum level of 94.4% at study termination (197 days). A further study undertaken on the TPA metabolite in three soils showed that further degradation did occur. No further metabolites were identifiable and carbon dioxide and bound residues were formed in broadly equivalent amounts. MPA is also a major metabolite in soil. An average concentration of 11.3% MPA (n=2) was reached in TC sand loam soil at day 14. Also, in the first of the two TC sand loam soil studies, MPA exceeded 5% of the applied amount of active substance in two sequential measurements (reaching 8.9% and 5.8% at days 33 and 61, respectively). In a second study using TC sand loam soil under questionable sterile conditions, MPA reached 11.1 and 10.5% at days 95 and 137, respectively. In neither of the other soils examined (each tested in two different experiments) did MPA exceed 2% at any time. It is noted that TC sand loam soil type is considered as the most consistent to the SETAC (1995) recommendations for soil metabolism studies, in terms of pH, organic matter and clay content values, of all 3 soils used. Despite the fact that TPA and MPA have been found to be of no environmental concern (see section Ecotoxicology), they are toxicologically relevant and should therefore be included in the definition of residue relevant to the environment (soil). Under anaerobic conditions the route of degradation of chlorthal-dimethyl was the same as under aerobic conditions. No photolysis of chlorthal-dimethyl was observed on soil under conditions representative of natural sunlight.